Curated chemical-gene interactions, Comparative Toxicogenomics Database
Organism: Homo sapiens

The compound results in decreased activity of protein:
- DIO2, DIO3 (PMID 30561685)
- DIO1 (PMID 29228274)

The compound results in increased expression of protein:
- BAX, TP53 (PMID 21907236)

The compound results in decreased expression of protein:
- BCL2 (PMID 21907236)

The compound results in increased activity of protein:
- CASP3 (PMID 21907236)

The compound results in decreased localization of protein:
- SOX17 (PMID 24154490)

Effects on cell and tissue processes:
- the compound results in increased cellular response to DNA damage stimulus, in HCT116 Cells (PMID 19591892)
- the compound results in increased cellular response to DNA damage stimulus, in Hep G2 Cells (PMID 19591892)
- the compound results in decreased positive regulation of protein import into nucleus, in Pluripotent Stem Cells, Cells, Cultured (PMID 24154490)

Compound: fluazinam (MeSH C075780)
